HSD3B7 (Homo sapiens): relations recorded in Comparative Toxicogenomics Database
Gene-to-gene relations here were derived automatically, often by joining two papers through a shared chemical. They need not mean that one gene acts on the other.

HSD3B7 has its expression controlled by TGFB1 [PMID 30165855].
HSD3B7 is affected by 17beta-estradiol [PMID 30165855]; 2,2',4,4'-Tetrabromodiphenyl ether [PMID 23146750, 27291303]; Aflatoxin B2 alpha [PMID 30157460]; Resveratrol [PMID 23557933]; S-(1,2-dichlorovinyl)-L-cysteine [PMID 35811015]; aflatoxin B1 [PMID 27153756]; benzo[a]pyrene [PMID 27901495, 32234424]; benzo[e]pyrene [PMID 30157460]; bisphenol A [PMID 21786754, 25181051, 27685785, 29458080, 30248606, 30816183 and 1 more]; chenodeoxycholic acid [PMID 33819548]; cyclosporin A [PMID 20106945, 25562108, 33819548]; deoxycholic acid [PMID 33819548]; doxorubicin [PMID 29803840]; fipronil [PMID 27091632]; fonofos [PMID 22847954]; glycochenodeoxycholic acid [PMID 33819548]; glycocholic acid [PMID 33819548]; glycodeoxycholic acid [PMID 33819548]; lipopolysaccharide [PMID 35811015]; methapyrilene [PMID 30157460]; obeticholic acid [PMID 27939613]; paracetamol [PMID 21420995, 22230336, 33387578, 33819548]; parathion [PMID 22847954]; rotenone [PMID 29955902]; sodium arsenite [PMID 25270620, 28589171, 34032870].
HSD3B7 is affected by sunitinib [PMID 31533062]; terbufos [PMID 22847954]; urethane [PMID 28818685]; valproic acid [PMID 17292431, 21427059, 25979313, 29154799, 29501571].